Effect of parental Se nutrition on the methionine cycle and transsulfuration pathway in the progeny of rainbow trout
Parental Selenium Nutrition Affects the One-Carbon Metabolism and the Hepatic DNA Methylation Pattern of Rainbow Trout (Oncorhynchus mykiss) in the Progeny. Pauline Wischhusen, et al. Life (Basel). 2020 Aug;10(8):121. PMC7459646, F7

Effect of parental Se nutrition on the methionine cycle and transsulfuration pathway in the progeny of rainbow trout. Superscript indicates that the effect was only detected in the respective treatment.

Text mining of the figure suggests these Homo sapiens genes: GNMT, DNMT1, MTR, BHMT, CBS
